Glycerophospholipid metabolism in Shewanella frigidimarina (strain NCIMB 400)

Class: Membrane lipid metabolism

Member: Glycerol-3-phosphate dehydrogenase [NAD(P)+], gene gpsA (Sfri_4018), UniProt Q07VX1, EC 1.1.1.94
  dihydroxyacetone phosphate + NADH + H(+) => sn-glycerol 3-phosphate + NAD(+) [RHEA:11092]
  dihydroxyacetone phosphate + NADPH + H(+) => sn-glycerol 3-phosphate + NADP(+) [RHEA:11096]
  Location: Cytoplasm
  Evidence for the pathway: by sequence model
